Organism: Homo sapiens
Source: CollecTRI2
Regulator class: DNA-binding transcription factor
Content: signed links from curated resources and from text mining of abstracts (ExTRI2); counts in brackets are statements of an increase or a decrease

Activated targets (2):
- AKT1 (AKT serine/threonine kinase 1): ExTRI2; PMID 29610946
- CDKN1A (cyclin dependent kinase inhibitor 1A): ExTRI2; PMID 33925586

Regulator: ZNF84 (zinc finger protein 84)
